# SCF E3 ubiquitin ligase complex, FBXO40 variant
Organism: Homo sapiens
Complex Portal accession: CPX-7981
Also called: SCF-FBXO40 complex; CRL1-FBXO40 complex; SCF-FBX40 complex
Assembly: Heterotetramer

E3 ubiquitin ligase which catalyzes the transfer of ubiquitin from an E2 enzyme to a substrate bound to a substrate receptor by promoting the formation of an isopeptide bond between the Ub carboxy-terminus and specific lysine side chains on the substrate. May play a role in muscle atrophy

Properties: The cullin protein (CUL1) acts as an assembly factor that provides a scaffold for assembly of a RING box-domain protein (RBX1), the adaptor protein (SKP1) and a substrate receptor. CUL1 consists of an N-terminal helical region that adopts a long stalk-like structure and binds the SKP1-F box protein, and a C-terminal globular domain that binds RBX1. CUL1 binds the SKP1-F box protein complex through the N-terminal portion of its first cullin repeat interacting with both SKP1 and the F-box motif

Gene Ontology: ubiquitin binding (GO:0043130); ubiquitin protein ligase activity (GO:0061630); SCF ubiquitin ligase complex (GO:0019005); SCF-dependent proteasomal ubiquitin-dependent protein catabolic process (GO:0031146)

Components:
- RBX1 (E3 ubiquitin-protein ligase RBX1, UniProt P62877), 1 copy
- SKP1 (S-phase kinase-associated protein 1, UniProt P63208), 1 copy
- CUL1 (Cullin-1, UniProt Q13616), 1 copy
- FBXO40 (F-box only protein 40, UniProt Q9UH90), 1 copy

EC: 2.3.2.32
PDB structures: 1LDJ
Evidence: biological system reconstruction evidence based on inference from background scientific knowledge used in manual assertion (ECO:0005547)
References: PMID 34445249, PMID 15520277, PMID 32101031, PMID 35886949